Possible Homo sapiens genes, matched automatically to the figure's text: UBA3, NEDD8, CAND1

Caption: Representative model of the compounds which target the NEDDylation pathway. PEV, TAS4464, and ZM223 all target NAE. PEV inhibits NEDDylation by forming a covalent NEDD8-PEV adduct within the NAE active site to block enzymatic activity. DI-591 and NAcM-OPT disrupt the binding of DCN1 with UBC12, thus inhibiting the NEDDylation of a subset of Cullin-RING ligases. Abbreviations: NAE—NEDD8 activating enzyme; UBA3—Ubiquitin-like modifier activating enzyme 3; APPBP1—NEDD8 activating enzyme E1 regulatory subunit; UBC12—NEDD8 conjugating enzyme Ubc12; DCN1—Defective in Cullin NEDDylation 1; Ub—Ubiquitin; COP9—Constitutive photomorphogenesis 9; CAND1—Cullin-associated NEDD8-dissociated protein 1.
Paper: Targeting NEDDylation as a Novel Approach to Improve the Treatment of Head and Neck Cancer. Trace M. Jones, et al. Cancers (Basel). 2021 Jul;13(13):3250. PMC8268527, F1
Pathway figure: Targeting NEDDylation as a Novel Approach to Improve the Treatment of Head and Neck Cancer
